RHEA:21676: lavandulyl diphosphate synthase

Enzyme classification: EC 2.5.1.69, lavandulyl diphosphate synthase
Equation: 2 dimethylallyl diphosphate = (R)-lavandulyl diphosphate + diphosphate
Left side:
- 2 x dimethylallyl diphosphate [prenyl diphosphate(3−)]: CHEBI:57623; formula C5H9O7P2, charge -3; SMILES CC(C)=CCOP(=O)([O-])OP(=O)([O-])[O-]
Right side:
- (R)-lavandulyl diphosphate [(R)-lavandulyl diphosphate(3−)]: CHEBI:143949; formula C10H17O7P2, charge -3; SMILES C=C(C)[C@@H](CC=C(C)C)COP(=O)([O-])OP(=O)([O-])[O-]
- diphosphate [diphosphate(3−)]: CHEBI:33019; formula HO7P2, charge -3; SMILES O=P([O-])([O-])OP(=O)([O-])O
Reaction SMILES (left to right): CC(C)=CCOP(=O)([O-])OP(=O)([O-])[O-].CC(C)=CCOP(=O)([O-])OP(=O)([O-])[O-]>>C=C(C)[C@@H](CC=C(C)C)COP(=O)([O-])OP(=O)([O-])[O-].O=P([O-])([O-])OP(=O)([O-])O
Status: approved, chemically balanced.
Gene Ontology function: GO:0033851 lavandulyl diphosphate synthase activity
Cross-references: MetaCyc 2.5.1.69-RXN; KEGG R08950

Enzymes curated in Swiss-Prot (1 proteins, 1 organisms):
- Artemisia spiciformis (Snowfield sagebrush) (Artemisia tridentata spiciformis): FDS-5, Monoterpene synthase FDS-5, chloroplastic (Q7XYS8)

Literature: PMID:12782626, PMID:12783539
